# 3-hydroxypropanoate dehydrogenase
KEGG ortholog K09019
Symbol: rutE
EC: 1.1.1.-

Reactions catalysed
3-Hydroxypropanoate + NADP+ <=> 3-Oxopropanoate + NADPH + H+ (R09289)

Pathways
Pyrimidine metabolism (map00240)
Metabolic pathways (map01100)

Modules
Pyrimidine degradation, uracil => 3-hydroxypropanoate (M00939)

Genes in model organisms
Escherichia coli K-12 MG1655: rutE

Cross-references
COG: COG0778

References
Kim KS et al. The Rut pathway for pyrimidine degradation: novel chemistry and toxicity problems. J Bacteriol 192:4089-102 (2010) PMID:20400551
